Text mining of the figure suggests these Homo sapiens genes: TNF, EGF, CASP8

Caption: Each subfigure depicts the MFs and logic rules for the FL gates: (A) ERK, (B) MK2, (C) JNK, (D) IKK, (E) MEK, (F) IRS(Y), (G) ProC3, (H) FKHR, (I) Akt, (J) IRS(S), and (K) Casp8. The notation is identical to , except that rule weights are specified only when they are not 1 and input and output concentrations are normalized (arbitrary units).
Paper: Fuzzy Logic Analysis of Kinase Pathway Crosstalk in TNF/EGF/Insulin-Induced Signaling. Bree B. Aldridge, et al. PLoS Comput Biol. 2009 Apr;5(4):e1000340. PMC2663056, F3
Pathway figure: Fuzzy Logic Analysis of Kinase Pathway Crosstalk in TNF/EGF/Insulin-Induced Signaling
